solute carrier family 7 (cationic amino acid transporter), member 4
KEGG ortholog K13866
Symbol: SLC7A4

## Functional classification
  KEGG Orthology (KO) > Brite Hierarchies > Protein families: signaling and cellular processes > Transporters
  Transporters > Solute carrier family (SLC) > SLC7: Cationic amino acid transporter/glycoprotein-associated

## Genes in model organisms
  Homo sapiens (human): SLC7A4
  Mus musculus (house mouse): Slc7a4
  Drosophila melanogaster (fruit fly): CG13248
  Caenorhabditis elegans (nematode): B0454.6, C50D2.2, F23F1.6
  Rattus norvegicus (rat): Slc7a4
  Danio rerio (zebrafish): slc7a4

## Cross-references
  GO: 0015174
  TC: 2.A.3.3.6

## References
  Sperandeo MP et al. The gene encoding a cationic amino acid transporter (SLC7A4) maps to the region deleted in the velocardiofacial syndrome. Genomics 49:230-6 (1998) PMID:9598310
